HES1 promoter-Notch enhancer complex

Organism: Homo sapiens

Subunits
Cyclin-T1 (CCNT1, UniProt O60563). Regulatory subunit of the cyclin-dependent kinase pair (CDK9/cyclin-T1) complex, also called positive transcription elongation factor B (P-TEFb), which is proposed to facilitate the transition from abortive to productive elongation by phosphorylating the CTD (carboxy-terminal domain) of the large subunit of RNA polymerase II (RNA Pol II). In case of HIV or SIV infections, binds to the transactivation domain of the viral nuclear transcriptional activator, Tat, thereby increasing Tat's affinity for the transactivating response RNA element (TAR RNA). Serves as an essential cofactor for Tat, by promoting RNA Pol II activation, allowing transcription of viral genes.
Cell division protein kinase 7 (CDK7, UniProt P50613), EC 2.7.11.22; 2.7.11.23. Cyclin-dependent kinases (CDKs) are activated by the binding to a cyclin and mediate the progression through the cell cycle. Each different complex controls a specific transition between two subsequent phases in the cell cycle. CDK7 is the catalytic subunit of the CDK-activating kinase (CAK) complex, a serine-threonine kinase. CAK activates the cyclin-associated kinases CDK1, CDK2, CDK4 and CDK6 by threonine phosphorylation. CAK complexed to the core-TFIIH basal transcription factor activates RNA polymerase II by serine phosphorylation of the repetitive C-terminus domain (CTD) of its large subunit (POLR2A), allowing its escape from the promoter and elongation of the transcripts. Involved in cell cycle control and in RNA transcription by RNA polymerase II. Its expression and activity are constant throughout the cell cycle
Cell division protein kinase 8 (CDK8, UniProt P49336), EC 2.7.11.22; 2.7.11.23. Component of the Mediator complex, a coactivator involved in regulated gene transcription of nearly all RNA polymerase II-dependent genes. Mediator functions as a bridge to convey information from gene-specific regulatory proteins to the basal RNA polymerase II transcription machinery. Mediator is recruited to promoters by direct interactions with regulatory proteins and serves as a scaffold for the assembly of a functional preinitiation complex with RNA polymerase II and the general transcription factors. Phosphorylates the CTD (C-terminal domain) of the large subunit of RNA polymerase II (RNAp II), which may inhibit the formation of a transcription initiation complex. Phosphorylates CCNH leading to down-regulation of the TFIIH complex and transcriptional repression. Recruited through interaction with MAML1 to hyperphosphorylate the intracellular domain of NOTCH, leading to its degradation
Cell division protein kinase 9 (CDK9, UniProt P50750), EC 2.7.11.22; 2.7.11.23. Member of the cyclin-dependent kinase pair (CDK9/cyclin- T) complex, also called positive transcription elongation factor b (P-TEFb), which facilitates the transition from abortive to production elongation by phosphorylating the CTD (C-terminal domain) of the large subunit of RNA polymerase II (RNAP II), SUPT5H and RDBP. The CDK9/cyclin-K complex has also a kinase activity toward CTD of RNAP II and can substitute for P-TEFb in vitro
Histone acetyltransferase p300 (EP300, UniProt Q09472), EC 2.3.1.48. Functions as histone acetyltransferase and regulates transcription via chromatin remodeling. Acetylates all four core histones in nucleosomes. Histone acetylation gives an epigenetic tag for transcriptional activation. Mediates cAMP-gene regulation by binding specifically to phosphorylated CREB protein. Also functions as acetyltransferase for nonhistone targets. Acetylates 'Lys-131' of ALX1 and acts as its coactivator in the presence of CREBBP. Acetylates SIRT2 and is proposed to indirectly increase the transcriptional activity of TP53 through acetylation and subsequent attenuation of SIRT2 deacetylase function. Acetylates HDAC1 leading to its inactivation and modulation of transcription. Acts as a TFAP2A-mediated transcriptional coactivator in presence of CITED2. Plays a role as a coactivator of NEUROD1-dependent transcription of the secretin and p21 genes and controls terminal differentiation of cells in the intestinal epithelium. Promotes cardiac myocyte enlargement. Can also mediate transcriptional repression. Binds to and may be involved in the transforming capacity of the adenovirus E1A protein. In case of HIV-1 infection, it is recruited by the viral protein Tat. Regulates Tat's transactivating activity and may help inducing chromatin remodeling of proviral genes. Acetylates FOXO1 and enhances its transcriptional activity.
Mastermind-like protein 1 (MAML1, UniProt Q92585). Acts as a transcriptional coactivator for NOTCH proteins. Has been shown to amplify NOTCH-induced transcription of HES1. Enhances phosphorylation and proteolytic turnover of the NOTCH intracellular domain in the nucleus through interaction with CDK8. Binds to CREBBP/CBP which promotes nucleosome acetylation at NOTCH enhancers and activates transcription. Induces phosphorylation and localization of CREBBP to nuclear foci. Plays a role in hematopoietic development by regulating NOTCH-mediated lymphoid cell fate decisions.
Mediator of RNA polymerase II transcription subunit 1 (MED1, UniProt Q15648). Component of the Mediator complex, a coactivator involved in the regulated transcription of nearly all RNA polymerase II-dependent genes. Mediator functions as a bridge to convey information from gene-specific regulatory proteins to the basal RNA polymerase II transcription machinery. Mediator is recruited to promoters by direct interactions with regulatory proteins and serves as a scaffold for the assembly of a functional preinitiation complex with RNA polymerase II and the general transcription factors.
Neurogenic locus notch homolog protein 1 (NOTCH1, UniProt P46531). Functions as a receptor for membrane-bound ligands Jagged1, Jagged2 and Delta1 to regulate cell-fate determination. Upon ligand activation through the released notch intracellular domain (NICD) it forms a transcriptional activator complex with RBP-J kappa and activates genes of the enhancer of split locus. Affects the implementation of differentiation, proliferation and apoptotic programs. May be important for normal lymphocyte function. In altered form, may contribute to transformation or progression in some T-cell neoplasms. Involved in the maturation of both CD4+ and CD8+ cells in the thymus. May be important for follicular differentiation and possibly cell fate selection within the follicle. During cerebellar development, may function as a receptor for neuronal DNER and may be involved in the differentiation of Bergmann glia
DNA-directed RNA polymerase II subunit RPB1 (POLR2A, UniProt P24928), EC 2.7.7.6; 2.7.7.48. DNA-dependent RNA polymerase catalyzes the transcription of DNA into RNA using the four ribonucleoside triphosphates as substrates. Largest and catalytic component of RNA polymerase II which synthesizes mRNA precursors and many functional non-coding RNAs. Forms the polymerase active center together with the second largest subunit. Pol II is the central component of the basal RNA polymerase II transcription machinery. It is composed of mobile elements that move relative to each other. RPB1 is part of the core element with the central large cleft, the clamp element that moves to open and close the cleft and the jaws that are thought to grab the incoming DNA template. At the start of transcription, a single stranded DNA template strand of the promoter is positioned within the central active site cleft of Pol II. A bridging helix emanates from RPB1 and crosses the cleft near the catalytic site and is thought to promote translocation of Pol II by acting as a ratchet that moves the RNA-DNA hybrid through the active site by switching from straight to bent conformations at each step of nucleotide addition. During transcription elongation, Pol II moves on the template as the transcript elongates. Elongation is influenced by the phosphorylation status of the C-terminal domain (CTD) of Pol II largest subunit (RPB1), which serves as a platform for assembly of factors that regulate transcription initiation, elongation, termination and mRNA processing. Acts as a RNA-dependent RNA polymerase when associated with small delta antigen of Hepatitis delta virus, acting both as a replicate and transcriptase for the viral RNA circular genome.
Recombining binding protein suppressor of hairless (RBPJ, UniProt Q06330). Transcriptional regulator that plays a central role in Notch signaling, a signaling pathway involved in cell-cell communication that regulates a broad spectrum of cell-fate determinations. Acts as a transcriptional repressor when it is not associated with Notch proteins. When associated with some NICD product of Notch proteins (Notch intracellular domain), it acts as a transcriptional activator that activates transcription of Notch target genes. Probably represses or activates transcription via the recruitment of chromatin remodeling complexes containing histone deacetylase or histone acetylase proteins, respectively. Specifically binds to the immunoglobulin kappa-type J segment recombination signal sequence. Binds specifically to methylated DNA.
Inositol polyphosphate 5-phosphatase K (INPP5K, UniProt Q9BT40), EC 3.1.3.56. Inositol 5-phosphatase which acts on inositol 1,4,5-trisphosphate, inositol 1,3,4,5-tetrakisphosphate, phosphatidylinositol 4,5-bisphosphate and phosphatidylinositol 3,4,5-trisphosphate. Has 6-fold higher affinity for phosphatidylinositol 4,5-bisphosphate than for inositol 1,4,5-trisphosphate. May negatively regulate assembly of the actin cytoskeleton.
FACT complex subunit SPT16 (SUPT16H, UniProt Q9Y5B9). Component of the FACT complex, a general chromatin factor that acts to reorganize nucleosomes. The FACT complex is involved in multiple processes that require DNA as a template such as mRNA elongation, DNA replication and DNA repair. During transcription elongation the FACT complex acts as a histone chaperone that both destabilizes and restores nucleosomal structure. It facilitates the passage of RNA polymerase II and transcription by promoting the dissociation of one histone H2A-H2B dimer from the nucleosome, then subsequently promotes the reestablishment of the nucleosome following the passage of RNA polymerase II. The FACT complex is probably also involved in phosphorylation of 'Ser-392' of p53/TP53 via its association with CK2 (casein kinase II).
Transcription elongation factor SPT6 (SUPT6H, UniProt Q7KZ85). Transcription elongation factor which binds histone H3 and plays a key role in the regulation of transcription elongation and mRNA processing. Enhances the transcription elongation by RNA polymerase II (RNAPII) and is also required for the efficient activation of transcriptional elongation by the HIV-1 nuclear transcriptional activator, Tat. Besides chaperoning histones in transcription, acts to transport and splice mRNA by forming a complex with IWS1 and the C-terminal domain (CTD) of the RNAPII subunit RPB1 (POLR2A). The SUPT6H:IWS1:CTD complex recruits mRNA export factors (ALYREF/THOC4, EXOSC10) as well as histone modifying enzymes (such as SETD2), to ensure proper mRNA splicing, efficient mRNA export and elongation-coupled H3K36 methylation, a signature chromatin mark of active transcription. SUPT6H via its association with SETD1A, regulates both class-switch recombination and somatic hypermutation through formation of H3K4me3 epigenetic marks on activation-induced cytidine deaminase (AICDA) target loci. Promotes the activation of the myogenic gene program by entailing erasure of the repressive H3K27me3 epigenetic mark through stabilization of the chromatin interaction of the H3K27 demethylase KDM6A.